MNXR169365: reaction in the MetaNetX namespace

Reaction: 2 oxidized [2Fe-2S]-[ferredoxin] + 2',2'-dihydroxy-2-oxospirilloxanthin + H2O = 2 reduced [2Fe-2S]-[ferredoxin] + 2'-hydroxy-2-oxospirilloxanthin + O2
Not balanced or not checked.
Compounds:
- oxidized [2Fe-2S]-[ferredoxin] (MNXM1089881; rheaG:10000)
- 2',2'-dihydroxy-2-oxospirilloxanthin (MNXM147736; chebi:91230), C42H58O5, charge 0, SMILES COC(C)(C)C(=O)/C=C/C(C)=C/C=C/C(C)=C/C=C/C(C)=C/C=C/C=C(C)/C=C/C=C(C)/C=C/C=C(C)/C=C/C(O)(O)C(C)(C)OC
- H2O (WATER; mnx:WATER), H2O, charge 0, SMILES [H]O[H]
- reduced [2Fe-2S]-[ferredoxin] (MNXM1089882; rheaG:10001)
- 2'-hydroxy-2-oxospirilloxanthin (MNXM147737; chebi:91229), C42H58O4, charge 0, SMILES COC(C)(C)C(=O)/C=C/C(C)=C/C=C/C(C)=C/C=C/C(C)=C/C=C/C=C(C)/C=C/C=C(C)/C=C/C=C(C)/C=C/C(O)C(C)(C)OC
- O2 (MNXM735438; chebi:15379), O2, charge 0, SMILES O=O

The same reaction in each source database:
- Rhea 49356: 2'-hydroxy-2-oxospirilloxanthin + 2 reduced [2Fe-2S]-[ferredoxin] + O2 + 2 H(+) = 2',2'-dihydroxy-2-oxospirilloxanthin + 2 oxidized [2Fe-2S]-[ferredoxin] + H2O
